Pathway figure: Schematic diagram showing the proposed mechanism by which intracellular signaling pathway involved in resveratrol-induced brain endothelial cell angiogenesis
Paper: Pro-angiogenic effects of resveratrol in brain endothelial cells: nitric oxide-mediated regulation of vascular endothelial growth factor and metalloproteinases. Fabricio Simão, et al. J Cereb Blood Flow Metab. 2012 May;32(5):884-895. PMC3345913, F8
Text mining of the figure suggests these Homo sapiens genes: MMP2, PIK3R6, KDR, PIK3R4, VEGFB, PGF, VEGFC, AKT1, VEGFD, PIK3R5, MAPK12, MMP9, AKT2, MAPK13, MAPK9, MAPK10, PIK3R3, PIK3CA, NOS3, VEGFA, PIK3CD, AKT3, MAPK8, MAPK11, MAPK14, PIK3CG, MAPK3, PIK3CB, MAPK1

Caption: A schematic diagram showing the proposed mechanism by which intracellular signaling pathway involved in resveratrol-induced brain endothelial cell angiogenesis.
